Mir141 (MGI:MGI:2676826)
GO-CAM causal activity model. Organism: Mus musculus.

Annotated activities:
- Mir141 acts causally upstream of or within olfactory bulb interneuron differentiation [sequence orthology: PMID 18184563]
- Mir141 acts causally upstream of or within sensory perception of sound [expression pattern: PMID 23646144]